Tumor-Associated Macrophages: A Potential Target for Cancer Therapy
Tumor-Associated Macrophages: A Potential Target for Cancer Therapy. Yifan Tan, et al. Front Oncol. 2021;11:693517. PMC8222665, F3

Treatment Strategies targeting TAMs. (1) Inhibition of TAM recruitment by blocking the CCL2/CCR2 or CXCL2/CXCR4 axis. (2) Depletion of TAMs by blocking the CSF-1/CSF-1R axis or using compounds such as bisphosphonates or trabectedin. (3) Reprogramming of TAMs to activate their anti-cancer function by CD47/STRPα pathway inhibitors, MHC I/LILRB1 pathway inhibitors, CD40 agonists, toll-like receptors agonists, Glufosinate, PI3Kγ inhibitors, or HDAC inhibitors.

Text mining of the figure suggests these Homo sapiens genes: CCL2, CCR2, CXCR4, CXCL2, CXCL12, TAM, SIRPA, CD47, CD40
